Methionine Metabolism in Escherichia coli O157:H7 str. Sakai
Subsystem of iECs_1301, a genome-scale metabolic model of Escherichia coli O157:H7 str. Sakai. It holds 14 reactions and 13 genes.

1. S-adenosylhomocysteine nucleosidase, EC 3.2.2.9
   S-Adenosyl-L-homocysteine + H2O -> Adenine + S-Ribosyl-L-homocysteine  (cytosol)
   Genes: ECs0163
   Rhea 17806, 17808; KEGG R00194; MetaNetX MNXR95625

2. S-ribosylhomocysteine cleavage enzyme, EC 4.4.1.21
   S-Ribosyl-L-homocysteine -> 4,5-dihydroxy-2,3-pentanedione + L-Homocysteine  (cytosol)
   Genes: ECs3549
   Rhea 17754, 17753; KEGG R01291; MetaNetX MNXR104026

3. 4,5-dihydroxy-2,3-pentanedione cyclization (spontaneous)
   4,5-dihydroxy-2,3-pentanedione -> (2R,4S)-2-methyl-2,4-dihydroxydihydrofuran-3-one  (cytosol)
   Genes: none (spontaneous)
   Rhea 35157, 35158; MetaNetX MNXR97442

4. (2R,4S)-2-methyl-2,3,3,4-tetrahydroxytetrahydrofuran synthesis (spontaneous)
   H2O + (2R,4S)-2-methyl-2,4-dihydroxydihydrofuran-3-one -> (2R,4S)-2-methyl-2,3,3,4-tetrahydroxytetrahydrofuran  (cytosol)
   Genes: none (spontaneous)
   Rhea 35161, 35162; MetaNetX MNXR101756

5. 4,5-dihydroxy-2,3-pentanedione cyclization (spontaneous)
   4,5-dihydroxy-2,3-pentanedione -> H2O + 4-hydroxy-5-methyl-3(2H)-furanone  (cytosol)
   Genes: none (spontaneous)
   MetaNetX MNXR97441

6. Methionine synthase, EC 2.1.1.13
   5-Methyltetrahydrofolate + L-Homocysteine -> H+ + L-Methionine + 5,6,7,8-Tetrahydrofolate  (cytosol)
   Genes: ECs4937 or ECs4759
   Rhea 11173, 11175; KEGG R00946; MetaNetX MNXR101481

7. Methionine oxidation (spontaneous)
   Hydrogen peroxide + L-Methionine -> H2O + L-Methionine Sulfoxide  (cytosol)
   Genes: none (spontaneous)
   MetaNetX MNXR101479

8. L-methionine-S-oxide reductase, EC 1.8.4.14, 1.8.4.13
   L-Methionine Sulfoxide + Reduced thioredoxin -> H2O + L-Methionine + Oxidized thioredoxin  (cytosol)
   Genes: (ECs5197 and ECs3448) or (ECs5197 and ECs4714)
   KEGG R02025; MetaNetX MNXR101484

9. Methionine oxidation 2 (spontaneous)
   Hydrogen peroxide + L-Methionine -> H2O + L-methionine-R-sulfoxide  (cytosol)
   Genes: none (spontaneous)
   MetaNetX MNXR138590

10. L-methionine-R-sulfoxide reductase, EC 1.8.4.14
   L-methionine-R-sulfoxide + Reduced thioredoxin -> H2O + L-Methionine + Oxidized thioredoxin  (cytosol)
   Genes: (ECs2487 and ECs3448) or (ECs2487 and ECs4714)
   KEGG R07608; MetaNetX MNXR138594

11. Methionine adenosyltransferase, EC 2.5.1.6
   ATP + H2O + L-Methionine -> S-Adenosyl-L-methionine + Phosphate + Diphosphate  (cytosol)
   Genes: ECs3818
   Rhea 21082, 21081; KEGG R00177; MetaNetX MNXR101407

12. Homoserine O-succinyltransferase, EC 2.3.1.46
   L-Homoserine + Succinyl-CoA -> CoA + O-Succinyl-L-homoserine  (cytosol)
   Genes: ECs4931
   Rhea 22010, 22011; KEGG R01777; MetaNetX MNXR100741

13. O-succinylhomoserine lyase (L-cysteine), EC 2.5.1.48
   L-Cysteine + O-Succinyl-L-homoserine -> L-Cystathionine + H+ + Succinate  (cytosol)
   Genes: ECs4868
   Rhea 20398, 20399; KEGG R03260; MetaNetX MNXR104380

14. Cystathionine b-lyase, EC 4.4.1.8
   L-Cystathionine + H2O -> L-Homocysteine + Ammonium + Pyruvate  (cytosol)
   Genes: ECs2330 or ECs3892
   Rhea 13967, 13965; KEGG R01286; MetaNetX MNXR96469